MNXR199726: reaction in the MetaNetX namespace

Reaction: CoA (MNXM727276) + an ultra-long-chain fatty acid (MNXM744064) = an ultra-long-chain fatty acyl-CoA (MNXM744063) + H2O (WATER)
Not balanced or not checked.
EC numbers: 3.1.2

The same reaction in each source database:
- MetaCyc RXN-23033: an ultra-long-chain fatty acyl-CoA + H2O => an ultra-long-chain fatty acid + coenzyme A + H+
